MNXR149148: glucan 1,4-beta-glucosidase

Reaction: D-glucose (MNXM1364061) + Cellopentaose (MNXM736144) = beta-D-cellohexaose (MNXM736496) + H2O (WATER)
Not balanced or not checked.
Compounds:
- D-glucose (MNXM1364061; chebi:4167), C6H12O6, charge 0, SMILES OC[C@H]1OC(O)[C@H](O)[C@@H](O)[C@@H]1O
- Cellopentaose (MNXM736144; keggG:G00546)
- beta-D-cellohexaose (MNXM736496; chebi:49533), C36H62O31, charge 0, SMILES OC[C@H]1O[C@@H](O[C@H]2[C@H](O)[C@@H](O)[C@H](O[C@H]3[C@H](O)[C@@H](O)[C@H](O[C@H]4[C@H](O)[C@@H](O)[C@H](O[C@H]5[C@H](O)[C@@H](O)[C@H](O[C@H]6[C@H](O)[C@@H](O)[C@H](O)O[C@@H]6CO)O[C@@H]5CO)O[C@@H]4CO)O[C@@H]3CO)O[C@@H]2CO)[C@H](O)[C@@H](O)[C@@H]1O
- H2O (WATER; mnx:WATER), H2O, charge 0, SMILES [H]O[H]
EC numbers: 3.2.1.74 (glucan 1,4-beta-glucosidase)

The same reaction in each source database:
- KEGG R06109: Cellohexaose + H2O <=> Cellopentaose + D-Glucose
